Curated model of A. baumannii ATCC 19606 (BioModels MODEL2406250008): Biosynthesis of siderophore group nonribosomal peptides; rn01110 Biosynthesis of secondary metabolites
Organism: Acinetobacter baumannii ATCC 19606 = CIP 70.34 = JCM 6841
2 reactions and 3 genes.

1. Isochorismate pyruvate-hydrolase (R03037), EC 3.3.2.1
   H2O + Isochorismate <-> Pyruvate + (2S,3S)-2,3-Dihydro-2,3-dihydroxybenzoate  (cytoplasm)
   Genes: PROKKA_02172 and PROKKA_02919

2. 2,3-dihydro-2,3-dihydroxybenzoate:NAD+ oxidoreductase (R01505), EC 1.3.1.28
   NAD+ + (2S,3S)-2,3-Dihydro-2,3-dihydroxybenzoate <-> NADH + H+ + 2,3-Dihydroxybenzoate  (cytoplasm)
   Genes: PROKKA_02920

Genes: PROKKA_02920, PROKKA_02172, PROKKA_02919